benzamide
Sus scrofa, Comparative Toxicogenomics Database, MeSH C037689

Benzamide analog results in decreased activity of protein:
- SLC9A1 (PMID 17724433)
